Terephthalate-1,2-cis-dihydrodiol (cpd03759) in ModelSEED biochemistry

formula C8H6O6, charge -2, mass 198.0; SMILES O=C([O-])C1=C[C@H](O)[C@@](O)(C(=O)[O-])C=C1; InChIKey UKFMEOHAOCKDOL-YLWLKBPMSA-L

Synonyms: (1R,2S)-dihydroxy-1,4-dicarboxy-3,5-cyclohexadiene; (1R,2S)-dihydroxy-3,5-cyclohexadiene-1,4-dicarboxylic acid; (1R,6S)-Dihydroxycyclohexa-2,4-diene-1,4-dicarboxylate; (1R,6S)-dihydroxycyclohexa-2,4-dicarboxylate; (1R,6S)-dihydroxycyclohexa-2,4-diene-1,4-dicarboxylate; (3S,4R)-3,4-dihydroxycyclohexa-1,5-diene-1,4-; (3S,4R)-3,4-dihydroxycyclohexa-1,5-diene-1,4-dicarboxylate; (3S,4R)-3,4-Dihydroxycyclohexa-1,5-diene-1,4-dicarboxylate

KEGG C06318; MetaCyc CPD-1943; ChEBI 57412

Formed in:
- NADH + O2 + H+ + Terephthalate => NAD + Terephthalate-1,2-cis-dihydrodiol (rxn03490, EC 1.14.12.15)
Consumed in:
- NAD + Terephthalate-1,2-cis-dihydrodiol => NADH + CO2 + Protocatechuate (rxn01194, EC 1.3.1.53)
- H2O + NAD + Terephthalate-1,2-cis-dihydrodiol => NADH + H+ + Protocatechuate + H2CO3 (rxn19448, EC 1.3.1.53)